Curated chemical-gene interactions, Comparative Toxicogenomics Database
Organism: Cavia porcellus

Interactions in context:
- [Cycloheximide co-treated with the compound] results in increased expression of FOS mRNA (PMID 1505453)

Compound: Diethylstilbestrol (MeSH D004054)
